Proposed signaling pathway in type II receptor cells
Association Between Arachidonic Acid and Chicken Meat and Egg Flavor, and Their Genetic Regulation. Hideaki Takahashi. J Poult Sci. 2018;55(3):163-171. PMC6756496, F3

Proposed signaling pathway in type II receptor cells. AA inhibits the DRK channel and activates the TRPM5 channel. Intracellular K+ ions and influx of Na+ ions, through the TRPM5 channel, cause depolarization of the cells and firing of action potentials. AA, arachidonic acid; Ca2+, calcium ion; CALHM1, calcium homeostasis modulator 1; CD36, cluster of differentiation 36; DRK, delayed rectifying K+ channel; ER, endoplasmic reticulum; GPR120, G-protein coupled receptor 120; IP3, type 3 isoform of inositol 1,4,5-trisphosphate; K+, potassium ion; Na+, sodium ion; P2X, purinergic receptors; PL, phospholipids; PLC, phospholipase C; sPLA2, secreted phospholipase A2; TG, triglycerides.

Candidate Homo sapiens genes, from OCR of the figure and alias matching: TRPM5, TG, CALHM1
